L 750667
Homo sapiens, Comparative Toxicogenomics Database, MeSH C103081

Interactions in context:
- L 750667 inhibits the reaction [Amphetamine promotes the reaction [TNF protein results in increased expression of F3 protein]] (PMID 20118172)
